Possible Homo sapiens genes, matched automatically to the figure's text: WDTC1, ATP2A3, P2RY12, PTGS1, HSPG2, PLCE1, PLCZ1, PLCB1, PLCB2, PLCB3, PLCB4, PLCD1, PLCD3, PLCD4, PLCG1, PLCG2, HBEGF

Caption: Illustration of the links between sarco-endoplasmic reticulum calcium ATPase type 3 (SERCA3)- and sarco-endoplasmic reticulum calcium ATPase type 2b (SERCA2b)-dependent pathway in platelet activation. Thrombin stimulation at low concentration activates 2 signaling pathways, the first one leading to the production of nicotinic acid adenosine dinucleotide phosphate (NAADP) promoting SERCA3 stores mobilization and the second one activating phospholipase C and production of 1,4,5, inositol trisphosphate (IP3), releasing Ca2+ from SERCA2b stores. The first pathway results in a rapid secretion of ADP (red arrow) that potentiates the second SERCA2b-dependent pathway via the ADP receptor P2-class purinergic receptor type Y subtype 12 (P2Y12) (not P2-class purinergic receptor type Y subtype 1 [P2Y1]) []. Note that P2Y12 cannot activate Phospholipase C directly but probably indirectly by TxA2 and its receptor TPα, which activate phospholipase C and the release of IP3, as suggested by the fact that the potentiation step is indomethacin-sensitive []. Note that ADP released via this pathway (blue arrow) may also activate P2Y12.
Paper: ADP receptor P2Y12 is the capstone of the cross-talk between Ca2+ mobilization pathways dependent on Ca2+ ATPases sarcoplasmic/endoplasmic reticulum type 3 and type 2b in platelets. Miao Feng, et al. Res Pract Thromb Haemost. 2023 Jan;7(1):100004. PMC10031336, F5
Pathway figure: ADP receptor P2Y12 is the capstone of the cross-talk between Ca2+ mobilization pathways dependent on Ca2+ ATPases sarcoplasmic/endoplasmic reticulum type 3 and type 2b in platelets
